Reaction: beta-fenchene + 2 O2 = CO2 + beta-fenchocamphorone + H2O
Mass and charge balanced.
Compounds:
- beta-fenchene (MNXM13293; metacycM:CPD-12223), C12H20, charge 0, SMILES C=C1C2CC(C(C)(C)C2)C1(C)C
- O2 (MNXM735438; chebi:15379), O2, charge 0, SMILES O=O
- CO2 (MNXM13; chebi:16526), CO2, charge 0, SMILES O=C=O
- beta-fenchocamphorone (MNXM22509; metacycM:CPD-12225), C11H18O, charge 0, SMILES CC1(C)CC2CC1C(C)(C)C2=O
- H2O (WATER; mnx:WATER), H2O, charge 0, SMILES [H]O[H]

The same reaction in each source database:
- MetaCyc: beta-fenchene + 2 dioxygen => beta-fenchocamphorone + CO2 + H2O
- ModelSEED: 2 O2 + beta-fenchene = H2O + CO2 + beta-fenchocamphorone

Names: RXN-11276.c

Source identifiers: MetaCyc RXN-11276, ModelSEED rxn21599
MetaNetX MNXR116825
